LTBP4: innate immunity interactions
Curated in InnateDB. Organism: Homo sapiens.

ATXN7 interacts with LTBP4 (physical association). affinity chromatography technology, PMID 21078624; pull down, epithelial cell, embryonic kidney cell line, PMID 21078624
ZFP41 interacts with LTBP4 (physical association). anti tag coimmunoprecipitation, epithelial cell, embryonic kidney cell line, PMID 26186194
ZNF707 interacts with LTBP4 (physical association). anti tag coimmunoprecipitation, epithelial cell, embryonic kidney cell line, PMID 26186194